EC 1.3.3.4: protoporphyrinogen oxidase (BRENDA) (part 2 of 11)
Ki in Homo sapiens: 0.0008 mM for cobalt-protoporphyrin (noncompetitive) [Camadro 1985]; 0.004 mM for acifluorfen [Dailey 1996a]; 0.00011 mM for acifluorfen (recombinant mutant R59I, pH 8.2) [Maneli 2003]; 0.00018 mM for acifluorfen (recombinant mutant R59K, pH 8.2) [Maneli 2003]; 0.00023 mM for acifluorfen (recombinant wild-type, pH 8.2) [Maneli 2003]; 0.00027 mM for acifluorfen (recombinant mutant R59S, pH 8.2) [Maneli 2003]; 0.00031 mM for acifluorfen (recombinant mutant G14A, pH 8.2) [Maneli 2003]; 0.00033 mM for acifluorfen (recombinant mutant R59W, pH 8.2) [Maneli 2003]; 0.003 mM for acifluorfen (recombinant mutant R168C, pH 8.2) [Maneli 2003]; 0.00472 mM for acifluorfen (recombinant mutant Y348C, pH 7.8) [Maneli 2003]; 0.00053 mM for acifluorfen [Shepherd 2005]; 0.0000081 mM for methyl 2-(6-(1,3-dioxo-4,5,6,7-tetrahydro-1H-isoindol-2(3H)-yl)-7-fluoro-3-oxo-2H-benzo[b][1,4]oxazin-4(3H)-yl)butanoate [Zhang 2009]; 0.0000083 mM for 2-chloro-N-(2-chloro-5-(1,3-dioxo-4,5,6,7-tetrahydro-1H-isoindol-2(3H)-yl)-4-fluorophenylcarbamoyl)-6-fluorobenzamide [Zhang 2009]; 0.000013 mM for 2,6-dichloro-N-(2-chloro-5-(1,3-dioxo-4,5,6,7-tetrahydro-1H-isoindol-2(3H)-yl)-4-fluorophenylcarbamoyl)benzamide [Zhang 2009]; 0.000025 mM for 1-(2-chloro-5-(1,3-dioxo-4,5,6,7-tetrahydro-1H-isoindol-2(3H)-yl)-4-fluorophenyl)-3-(3-(trifluoromethyl)phenyl)urea [Zhang 2009]; 0.000027 mM for 2,4-dichloro-N-(2-chloro-5-(1,3-dioxo-4,5,6,7-tetrahydro-1H-isoindol-2(3H)-yl)-4-fluorophenylcarbamoyl)benzamide [Zhang 2009]; 0.000028 mM for 1-(2-chloro-5-(1,3-dioxo-4,5,6,7-tetrahydro-1H-isoindol-2(3H)-yl)-4-fluorophenyl)-3-(4-chlorophenyl)urea [Zhang 2009]; 0.000034 mM for N-(2-chloro-5-(1,3-dioxo-4,5,6,7-tetrahydro-1H-isoindol-2(3H)-yl)-4-fluorophenylcarbamoyl)-3-(trifluoromethoxy)benzamide [Zhang 2009]; 0.0000398 mM for methyl 2-(6-(1,3-dioxo-4,5,6,7-tetrahydro-1H-isoindol-2(3H)-yl)-7-fluoro-2-methyl-3-oxo-2H-benzo[b][1,4]oxazin-4(3H)-yl)acetate [Zhang 2009]; 0.000045 mM for ethyl 2-(6-(1,3-dioxo-4,5,6,7-tetrahydro-1H-isoindol-2(3H)-yl)-7-fluoro-3-oxo-2H-benzo[b][1,4]oxazin-4(3H)-yl)butanoate [Zhang 2009]; 0.000049 mM for methyl 2-(6-(1,3-dioxo-4,5,6,7-tetrahydro-1H-isoindol-2(3H)-yl)-7-fluoro-2-methyl-3-oxo-2H-benzo[b][1,4]oxazin-4(3H)-yl)propanoate [Zhang 2009]; 0.00006 mM for ethyl 2-(6-(1,3-dioxo-4,5,6,7-tetrahydro-1H-isoindol-2(3H)-yl)-7-fluoro-2-methyl-3-oxo-2H-benzo[b][1,4]oxazin-4(3H)-yl)acetate [Zhang 2009]; 0.000089 mM for N-(2-chloro-5-(1,3-dioxo-4,5,6,7-tetrahydro-1H-isoindol-2(3H)-yl)-4-fluorophenylcarbamoyl)benzamide [Zhang 2009]
Ki in Homo sapiens: 0.00009 mM for ethyl 2-(6-(1,3-dioxo-4,5,6,7-tetrahydro-1H-isoindol-2(3H)-yl)-7-fluoro-2-methyl-3-oxo-2H-benzo[b][1,4]oxazin-4(3H)-yl)-2-phenylacetate [Zhang 2009]; 0.00011 mM for ethyl 2-(6-(1,3-dioxo-4,5,6,7-tetrahydro-1H-isoindol-2(3H)-yl)-7-fluoro-2-methyl-3-oxo-2H-benzo[b][1,4]oxazin-4(3H)-yl)propanoate [Zhang 2009]; 0.00012 mM for ethyl 2-(6-(1,3-dioxo-4,5,6,7-tetrahydro-1H-isoindol-2(3H)-yl)-7-fluoro-3-oxo-2H-benzo[b][1,4]oxazin-4(3H)-yl)propanoate [Zhang 2009]; 0.00023 mM for 3-(2-chloro-5-(1,3-dioxo-4,5,6,7-tetrahydro-1H-isoindol-2(3H)-yl)-4-fluorophenyl)-1,1-diisopropylurea [Zhang 2009]; 0.00029 mM for 3-(2-chloro-5-(1,3-dioxo-4,5,6,7-tetrahydro-1H-isoindol-2(3H)-yl)phenyl)-1,1-diisopropylurea [Zhang 2009]; 0.00037 mM for 1-(2-chloro-5-(1,3-dioxo-4,5,6,7-tetrahydro-1H-isoindol-2(3H)-yl)-4-fluorophenyl)-3-methylurea [Zhang 2009]; 0.00087 mM for 3-chloro-N-(2-chloro-5-(1,3-dioxo-4,5,6,7-tetrahydro-1H-isoindol-2(3H)-yl)-4-fluorophenyl)-2,2-dimethylpropanamide [Zhang 2009]; 0.001 mM for 2-(6-(1,3-dioxoisoindolin-2-yl)-7-fluoro-3-oxo-2H-benzo[b][1,4]oxazin-4(3H)-yl)acetonitrile [Zhang 2009]; 0.0028 mM for 2-(7-fluoro-3-oxo-4-(prop-2-ynyl)-3,4-dihydro-2H-benzo[b][1,4]oxazin-6-yl)-5-methylisoindoline-1,3-dione [Zhang 2009]; 0.0033 mM for 2-(7-fluoro-3-oxo-4-(prop-2-ynyl)-3,4-dihydro-2H-benzo[b][1,4]oxazin-6-yl)isoindoline-1,3-dione [Zhang 2009]; 0.0048 mM for 2-(7-fluoro-2-methyl-3-oxo-4-(prop-2-ynyl)-3,4-dihydro-2H-benzo[b][1,4]oxazin-6-yl)-5-methylisoindoline-1,3-dione [Zhang 2009]; 0.005 mM for 4-fluoro-2-(7-fluoro-2-methyl-3-oxo-4-(prop-2-ynyl)-3,4-dihydro-2H-benzo[b][1,4]oxazin-6-yl)isoindoline-1,3-dione [Zhang 2009]; 0.0062 mM for N-(2-chloro-5-(1,3-dioxo-4,5,6,7-tetrahydro-1H-isoindol-2(3H)-yl)phenylcarbamoyl)benzamide [Zhang 2009]; 0.000095 mM for 2-(4-chloro-2-fluoro-5-propoxy-phenyl)-2,3,4,5,6,7-hexahydro-isoindol-1-one (pH not specified in the publication, temperature not specified in the publication) [Zhang 2010]; 0.00012 mM for 2-(5-allyloxy-4-chloro-2-fluorophenyl)-2,3,4,5,6,7-hexahydro-isoindol-1-one (pH not specified in the publication, temperature not specified in the publication) [Zhang 2010]; 0.0002 mM for 2-(4-chloro-5-ethoxy-2-fluorophenyl)-2,3,4,5,6,7-hexahydro-1H-isoindol-1-one (pH not specified in the publication, temperature not specified in the publication) [Zhang 2010]; 0.0003 mM for 2-(2,4-dichloro-5-propoxyphenyl)-2,3,4,5,6,7-hexahydro-1H-isoindol-1-one (pH not specified in the publication, temperature not specified in the publication) [Zhang 2010]
Ki in Homo sapiens: 0.00069 mM for 2-[4-chloro-2-fluoro-5-(propan-2-yloxy)phenyl]-2,3,4,5,6,7-hexahydro-1H-isoindol-1-one (pH not specified in the publication, temperature not specified in the publication) [Zhang 2010]; 0.00072 mM for sulfentrazone (pH not specified in the publication, temperature not specified in the publication) [Zhang 2010]; 0.00078 mM for 2-(4-chloro-2-fluoro-5-[(3-fluorobenzyl)oxy]phenyl)-3-hydroxy-2,3,4,5,6,7-hexahydro-1H-isoindol-1-one (pH not specified in the publication, temperature not specified in the publication) [Zhang 2010]; 0.00702 mM for 2-(4-chloro-5-[(3-chlorobenzyl)oxy]-2-fluorophenyl)-3-ethoxy-2,3,4,5,6,7-hexahydro-1H-isoindol-1-one (pH not specified in the publication, temperature not specified in the publication) [Zhang 2010]; 0.01524 mM for ethyl [2-chloro-5-(1,3-dioxooctahydro-2H-isoindol-2-yl)-4-fluorophenoxy]acetate (pH not specified in the publication, temperature not specified in the publication) [Zhang 2010]; 0.01935 mM for 2-(4-bromo-2-fluoro-5-hydroxyphenyl)-3-hydroxy-2,3,4,5,6,7-hexahydro-1H-isoindol-1-one (pH not specified in the publication, temperature not specified in the publication) [Zhang 2010]; 0.02464 mM for 2-[4-chloro-5-(cyclopentyloxy)-2-fluorophenyl]-3-hydroxyoctahydro-1H-isoindol-1-one (pH not specified in the publication, temperature not specified in the publication) [Zhang 2010]; 0.02764 mM for 2-(3-amino-4-chlorophenyl)-2,3,4,5,6,7-hexahydro-1H-isoindol-1-one (pH not specified in the publication, temperature not specified in the publication) [Zhang 2010]; 0.03313 mM for 2-[4-chloro-2-fluoro-5-(prop-2-en-1-yloxy)phenyl]-3-(prop-2-en-1-yloxy)-2,3,4,5,6,7-hexahydro-1H-isoindol-1-one (pH not specified in the publication, temperature not specified in the publication) [Zhang 2010]; 0.04135 mM for 2-(4-bromo-2-fluoro-5-hydroxyphenyl)-3-(prop-2-en-1-yloxy)-2,3,4,5,6,7-hexahydro-1H-isoindol-1-one (pH not specified in the publication, temperature not specified in the publication) [Zhang 2010]; 0.04483 mM for 2-[4-chloro-2-fluoro-5-(prop-2-en-1-yloxy)phenyl]-3-hydroxyoctahydro-1H-isoindol-1-one (pH not specified in the publication, temperature not specified in the publication) [Zhang 2010]; 0.04807 mM for ethyl 2-[2-chloro-4-fluoro-5-(1-hydroxy-3-oxooctahydro-2H-isoindol-2-yl)phenoxy]propanoate (pH not specified in the publication, temperature not specified in the publication) [Zhang 2010]; 0.06363 mM for 2-[4-chloro-2-fluoro-5-(prop-2-yn-1-yloxy)phenyl]-3-hydroxyoctahydro-1H-isoindol-1-one (pH not specified in the publication, temperature not specified in the publication) [Zhang 2010]
Ki in Homo sapiens: 0.06658 mM for 2-(4-chloro-5-[(3-chlorobenzyl)oxy]-2-fluorophenyl)-3-(prop-2-en-1-yloxy)-2,3,4,5,6,7-hexahydro-1H-isoindol-1-one (pH not specified in the publication, temperature not specified in the publication) [Zhang 2010]; 0.0879 mM for 4-chloro-phthalimide (pH not specified in the publication, temperature not specified in the publication) [Zhang 2010]; 0.1238 mM for ethyl [2-chloro-4-fluoro-5-(1-hydroxy-3-oxooctahydro-2H-isoindol-2-yl)phenoxy]acetate (pH not specified in the publication, temperature not specified in the publication) [Zhang 2010]; 0.131 mM for 2-(4-chloro-2-fluoro-5-methoxyphenyl)-3-hydroxyoctahydro-1H-isoindol-1-one (pH not specified in the publication, temperature not specified in the publication) [Zhang 2010]; 0.3586 mM for 2-(4-chloro-2-ethoxy-5-nitrophenyl)-3-hydroxy-2,3,4,5,6,7-hexahydro-1H-isoindol-1-one (pH not specified in the publication, temperature not specified in the publication) [Zhang 2010]; 11.02 mM for ethyl 2-[2-chloro-5-(1,3-dioxooctahydro-2H-isoindol-2-yl)-4-fluorophenoxy]propanoate (pH not specified in the publication, temperature not specified in the publication) [Zhang 2010]; 16.62 mM for 2-[2,4-dichloro-5-(prop-2-en-1-yloxy)phenyl]-3-hydroxy-2,3,4,5,6,7-hexahydro-1H-isoindol-1-one (pH not specified in the publication, temperature not specified in the publication) [Zhang 2010]; 17.99 mM for 2-(4-chloro-2-fluoro-5-methoxyphenyl)-3-methoxy-2,3,4,5,6,7-hexahydro-1H-isoindol-1-one (pH not specified in the publication, temperature not specified in the publication) [Zhang 2010]; 40.6 mM for 2-[4-chloro-2-fluoro-5-(prop-2-en-1-yloxy)phenyl]-3-hydroxy-2,3,4,5,6,7-hexahydro-1H-isoindol-1-one (pH not specified in the publication, temperature not specified in the publication) [Zhang 2010]; 40.6 mM for 2-(4-chloro-5-[(3-chlorobenzyl)oxy]-2-fluorophenyl)-3-methoxy-2,3,4,5,6,7-hexahydro-1H-isoindol-1-one (pH not specified in the publication, temperature not specified in the publication) [Zhang 2010]; 44.77 mM for 2-(4-chloro-2-fluoro-5-methoxyphenyl)hexahydro-1H-isoindole-1,3(2H)-dione (pH not specified in the publication, temperature not specified in the publication) [Zhang 2010]; 0.00025 mM for ethyl 3-([5-(5-tert-butyl-2-oxo-1,3,4-oxadiazol-3(2H)-yl)-6-chloro-1,3-benzothiazol-2-yl]sulfanyl)propanoate (pH 7.4, temperature not specified in the publication) [Jiang 2010]; 0.00032 mM for ethyl 3-([5-(5-tert-butyl-2-oxo-1,3,4-oxadiazol-3(2H)-yl)-6-fluoro-1,3-benzothiazol-2-yl]sulfanyl)propanoate (pH 7.4, temperature not specified in the publication) [Jiang 2010]
Ki in Homo sapiens: 0.00033 mM for S-[5-(5-tert-butyl-2-oxo-1,3,4-oxadiazol-3(2H)-yl)-6-chloro-1,3-benzothiazol-2-yl] O-ethyl carbonothioate (pH 7.4, temperature not specified in the publication) [Jiang 2010]; 0.0007 mM for ethyl 4-([5-(5-tert-butyl-2-oxo-1,3,4-oxadiazol-3(2H)-yl)-6-fluoro-1,3-benzothiazol-2-yl]sulfanyl)butanoate (pH 7.4, temperature not specified in the publication) [Jiang 2010]; 0.0007 mM for propyl ([5-(5-tert-butyl-2-oxo-1,3,4-oxadiazol-3(2H)-yl)-6-fluoro-1,3-benzothiazol-2-yl]sulfanyl)acetate (pH 7.4, temperature not specified in the publication) [Jiang 2010]; 0.00072 mM for sulfentrazone (pH 7.4, temperature not specified in the publication) [Jiang 2010]; 0.00072 mM for S-[5-(5-tert-butyl-2-oxo-1,3,4-oxadiazol-3(2H)-yl)-6-fluoro-1,3-benzothiazol-2-yl] O-methyl carbonothioate (pH 7.4, temperature not specified in the publication) [Jiang 2010]; 0.00084 mM for tert-butyl ([5-(5-tert-butyl-2-oxo-1,3,4-oxadiazol-3(2H)-yl)-6-chloro-1,3-benzothiazol-2-yl]sulfanyl)acetate (pH 7.4, temperature not specified in the publication) [Jiang 2010]; 0.00098 mM for propyl ([5-(5-tert-butyl-2-oxo-1,3,4-oxadiazol-3(2H)-yl)-6-chloro-1,3-benzothiazol-2-yl]sulfanyl)acetate (pH 7.4, temperature not specified in the publication) [Jiang 2010]; 0.00101 mM for ethyl ([5-(5-tert-butyl-2-oxo-1,3,4-oxadiazol-3(2H)-yl)-6-chloro-1,3-benzothiazol-2-yl]sulfanyl)acetate (pH 7.4, temperature not specified in the publication) [Jiang 2010]; 0.00107 mM for methyl ([5-(5-tert-butyl-2-oxo-1,3,4-oxadiazol-3(2H)-yl)-6-chloro-1,3-benzothiazol-2-yl]sulfanyl)acetate (pH 7.4, temperature not specified in the publication) [Jiang 2010]; 0.00117 mM for propan-2-yl ([5-(5-tert-butyl-2-oxo-1,3,4-oxadiazol-3(2H)-yl)-6-fluoro-1,3-benzothiazol-2-yl]sulfanyl)acetate (pH 7.4, temperature not specified in the publication) [Jiang 2010]; 0.0013 mM for S-[5-(5-tert-butyl-2-oxo-1,3,4-oxadiazol-3(2H)-yl)-6-fluoro-1,3-benzothiazol-2-yl] O-ethyl carbonothioate (pH 7.4, temperature not specified in the publication) [Jiang 2010]; 0.00135 mM for ethyl 2-([5-(5-tert-butyl-2-oxo-1,3,4-oxadiazol-3(2H)-yl)-6-chloro-1,3-benzothiazol-2-yl]sulfanyl)-2-methylpropanoate (pH 7.4, temperature not specified in the publication) [Jiang 2010]; 0.00142 mM for ethyl 2-((5-(5-tert-butyl-2-oxo-1,3,4-oxadiazol-2(3H)-yl)-6-fluorobenzothiazol-2-yl)sulfanyl)propanoate (pH 7.4, temperature not specified in the publication) [Jiang 2010]; 0.00154 mM for ethyl 2-([5-(5-tert-butyl-2-oxo-1,3,4-oxadiazol-3(2H)-yl)-6-fluoro-1,3-benzothiazol-2-yl]sulfanyl)-2-methylpropanoate (pH 7.4, temperature not specified in the publication) [Jiang 2010]
Ki in Homo sapiens: 0.00158 mM for ethyl ([5-(5-tert-butyl-2-oxo-1,3,4-oxadiazol-3(2H)-yl)-6-fluoro-1,3-benzothiazol-2-yl]sulfanyl)acetate (pH 7.4, temperature not specified in the publication) [Jiang 2010]; 0.00159 mM for tert-butyl ([5-(5-tert-butyl-2-oxo-1,3,4-oxadiazol-3(2H)-yl)-6-fluoro-1,3-benzothiazol-2-yl]sulfanyl)acetate (pH 7.4, temperature not specified in the publication) [Jiang 2010]; 0.00169 mM for ethyl 3-([5-(5-tert-butyl-2-oxo-1,3,4-oxadiazol-3(2H)-yl)-6-chloro-1,3-benzothiazol-2-yl]sulfanyl)butanoate (pH 7.4, temperature not specified in the publication) [Jiang 2010]; 0.00169 mM for ethyl 3-([6-bromo-5-(5-tert-butyl-2-oxo-1,3,4-oxadiazol-3(2H)-yl)-1,3-benzothiazol-2-yl]sulfanyl)propanoate (pH 7.4, temperature not specified in the publication) [Jiang 2010]; 0.00202 mM for ethyl 4-([5-(5-tert-butyl-2-oxo-1,3,4-oxadiazol-3(2H)-yl)-6-chloro-1,3-benzothiazol-2-yl]sulfanyl)butanoate (pH 7.4, temperature not specified in the publication) [Jiang 2010]; 0.00217 mM for propan-2-yl ([5-(5-tert-butyl-2-oxo-1,3,4-oxadiazol-3(2H)-yl)-6-chloro-1,3-benzothiazol-2-yl]sulfanyl)acetate (pH 7.4, temperature not specified in the publication) [Jiang 2010]; 0.0031 mM for propyl ([6-bromo-5-(5-tert-butyl-2-oxo-1,3,4-oxadiazol-3(2H)-yl)-1,3-benzothiazol-2-yl]sulfanyl)acetate (pH 7.4, temperature not specified in the publication) [Jiang 2010]; 0.00311 mM for 5-tert-butyl-3-[6-chloro-2-(prop-2-en-1-ylsulfanyl)-1,3-benzothiazol-5-yl]-1,3,4-oxadiazol-2(3H)-one (pH 7.4, temperature not specified in the publication) [Jiang 2010]; 0.00399 mM for methyl ([5-(5-tert-butyl-2-oxo-1,3,4-oxadiazol-3(2H)-yl)-6-fluoro-1,3-benzothiazol-2-yl]sulfanyl)acetate (pH 7.4, temperature not specified in the publication) [Jiang 2010]; 0.00583 mM for ethyl 4-([6-bromo-5-(5-tert-butyl-2-oxo-1,3,4-oxadiazol-3(2H)-yl)-1,3-benzothiazol-2-yl]sulfanyl)butanoate (pH 7.4, temperature not specified in the publication) [Jiang 2010]; 0.00597 mM for propan-2-yl ([6-bromo-5-(5-tert-butyl-2-oxo-1,3,4-oxadiazol-3(2H)-yl)-1,3-benzothiazol-2-yl]sulfanyl)acetate (pH 7.4, temperature not specified in the publication) [Jiang 2010]; 0.00696 mM for ethyl ([6-bromo-5-(5-tert-butyl-2-oxo-1,3,4-oxadiazol-3(2H)-yl)-1,3-benzothiazol-2-yl]sulfanyl)acetate (pH 7.4, temperature not specified in the publication) [Jiang 2010]; 0.00746 mM for methyl ([6-bromo-5-(5-tert-butyl-2-oxo-1,3,4-oxadiazol-3(2H)-yl)-1,3-benzothiazol-2-yl]sulfanyl)acetate (pH 7.4, temperature not specified in the publication) [Jiang 2010]; 0.00748 mM for methyl (2E)-4-([5-(5-tert-butyl-2-oxo-1,3,4-oxadiazol-3(2H)-yl)-6-fluoro-1,3-benzothiazol-2-yl]sulfanyl)but-2-enoate (pH 7.4, temperature not specified in the publication) [Jiang 2010]
Ki in Homo sapiens: 0.00813 mM for ethyl 2-([6-bromo-5-(5-tert-butyl-2-oxo-1,3,4-oxadiazol-3(2H)-yl)-1,3-benzothiazol-2-yl]sulfanyl)propanoate (pH 7.4, temperature not specified in the publication) [Jiang 2010]; 0.00861 mM for 5-tert-butyl-3-[6-chloro-2-(prop-2-yn-1-ylsulfanyl)-1,3-benzothiazol-5-yl]-1,3,4-oxadiazol-2(3H)-one (pH 7.4, temperature not specified in the publication) [Jiang 2010]; 0.01024 mM for 5-tert-butyl-3-(6-chloro-2-[(3,3-dichloroprop-2-en-1-yl)sulfanyl]-1,3-benzothiazol-5-yl)-1,3,4-oxadiazol-2(3H)-one (pH 7.4, temperature not specified in the publication) [Jiang 2010]; 0.01092 mM for 5-tert-butyl-3-(2-[(3,3-dichloroprop-2-en-1-yl)sulfanyl]-6-fluoro-1,3-benzothiazol-5-yl)-1,3,4-oxadiazol-2(3H)-one (pH 7.4, temperature not specified in the publication) [Jiang 2010]; 0.01112 mM for 3-[6-bromo-2-(prop-2-yn-1-ylsulfanyl)-1,3-benzothiazol-5-yl]-5-tert-butyl-1,3,4-oxadiazol-2(3H)-one (pH 7.4, temperature not specified in the publication) [Jiang 2010]; 0.01592 mM for 5-tert-butyl-3-[6-fluoro-2-(prop-2-en-1-ylsulfanyl)-1,3-benzothiazol-5-yl]-1,3,4-oxadiazol-2(3H)-one (pH 7.4, temperature not specified in the publication) [Jiang 2010]; 0.01863 mM for 3-(6-bromo-2-[(3-methylbut-2-en-1-yl)sulfanyl]-1,3-benzothiazol-5-yl)-5-tert-butyl-1,3,4-oxadiazol-2(3H)-one (pH 7.4, temperature not specified in the publication) [Jiang 2010]; 0.00004 mM for S-[5-(5-tert-butyl-2-oxo-1,3,4-thiadiazol-3(2H)-yl)-6-fluoro-1,3-benzothiazol-2-yl] O-ethyl carbonothioate (pH and temperature not specified in the publication) [Zuo 2012]; 0.0002 mM for S-[5-(5-tert-butyl-2-oxo-1,3,4-thiadiazol-3(2H)-yl)-6-chloro-1,3-benzothiazol-2-yl] O-phenyl carbonothioate (pH and temperature not specified in the publication) [Zuo 2012]; 0.00034 mM for ethyl [[5-(5-tert-butyl-2-oxo-1,3,4-thiadiazol-3(2H)-yl)-6-fluoro-1,3-benzothiazol-2-yl]sulfanyl]acetate (pH and temperature not specified in the publication) [Zuo 2012]; 0.00126 mM for propan-2-yl [[5-(5-tert-butyl-2-oxo-1,3,4-thiadiazol-3(2H)-yl)-6-fluoro-1,3-benzothiazol-2-yl]sulfanyl]acetate (pH and temperature not specified in the publication) [Zuo 2012]; 0.00128 mM for phenyl 3-[[5-(5-tert-butyl-2-oxo-1,3,4-thiadiazol-3(2H)-yl)-6-chloro-1,3-benzothiazol-2-yl]sulfanyl]propanoate (pH and temperature not specified in the publication) [Zuo 2012]; 0.00131 mM for propyl [[5-(5-tert-butyl-2-oxo-1,3,4-thiadiazol-3(2H)-yl)-6-fluoro-1,3-benzothiazol-2-yl]sulfanyl]acetate (pH and temperature not specified in the publication) [Zuo 2012]; 0.00305 mM for methyl [[5-(5-tert-butyl-2-oxo-1,3,4-thiadiazol-3(2H)-yl)-6-fluoro-1,3-benzothiazol-2-yl]sulfanyl]acetate (pH and temperature not specified in the publication) [Zuo 2012]
Ki in Homo sapiens: 0.00346 mM for phenyl 2-[[5-(5-tert-butyl-2-oxo-1,3,4-thiadiazol-3(2H)-yl)-6-fluoro-1,3-benzothiazol-2-yl]sulfanyl]-2-methylpropanoate (pH and temperature not specified in the publication) [Zuo 2012]; 0.00582 mM for phenyl [[5-(5-tert-butyl-2-oxo-1,3,4-thiadiazol-3(2H)-yl)-6-chloro-1,3-benzothiazol-2-yl]sulfanyl]acetate (pH and temperature not specified in the publication) [Zuo 2012]; 0.00589 mM for phenyl 3-[[5-(5-tert-butyl-2-oxo-1,3,4-thiadiazol-3(2H)-yl)-6-fluoro-1,3-benzothiazol-2-yl]sulfanyl]propanoate (pH and temperature not specified in the publication) [Zuo 2012]; 0.00867 mM for phenyl 4-[[5-(5-tert-butyl-2-oxo-1,3,4-thiadiazol-3(2H)-yl)-6-fluoro-1,3-benzothiazol-2-yl]sulfanyl]butanoate (pH and temperature not specified in the publication) [Zuo 2012]; 0.00926 mM for phenyl 3-[[5-(5-tert-butyl-2-oxo-1,3,4-thiadiazol-3(2H)-yl)-6-fluoro-1,3-benzothiazol-2-yl]sulfanyl]propanoate (pH and temperature not specified in the publication) [Zuo 2012]; 0.00973 mM for 5-tert-butyl-3-[6-fluoro-2-(prop-2-yn-1-ylsulfanyl)-1,3-benzothiazol-5-yl]-1,3,4-thiadiazol-2(3H)-one (pH and temperature not specified in the publication) [Zuo 2012]; 0.012 mM for phenyl 2-[[5-(5-tert-butyl-2-oxo-1,3,4-thiadiazol-3(2H)-yl)-6-chloro-1,3-benzothiazol-2-yl]sulfanyl]propanoate (pH and temperature not specified in the publication) [Zuo 2012]; 0.0156 mM for phenyl [[6-bromo-5-(5-tert-butyl-2-oxo-1,3,4-thiadiazol-3(2H)-yl)-1,3-benzothiazol-2-yl]sulfanyl]acetate (pH and temperature not specified in the publication) [Zuo 2012]; 0.0177 mM for phenyl 4-[[5-(5-tert-butyl-2-oxo-1,3,4-thiadiazol-3(2H)-yl)-6-chloro-1,3-benzothiazol-2-yl]sulfanyl]butanoate (pH and temperature not specified in the publication) [Zuo 2012]; 0.0207 mM for 3-[6-bromo-2-(prop-2-yn-1-ylsulfanyl)-1,3-benzothiazol-5-yl]-5-tert-butyl-1,3,4-thiadiazol-2(3H)-one (pH and temperature not specified in the publication) [Zuo 2012]; 0.0214 mM for 5-tert-butyl-3-[6-chloro-2-(prop-2-yn-1-ylsulfanyl)-1,3-benzothiazol-5-yl]-1,3,4-thiadiazol-2(3H)-one (pH and temperature not specified in the publication) [Zuo 2012]; 0.0275 mM for phenyl 3-[[6-bromo-5-(5-tert-butyl-2-oxo-1,3,4-thiadiazol-3(2H)-yl)-1,3-benzothiazol-2-yl]sulfanyl]propanoate (pH and temperature not specified in the publication) [Zuo 2012]; 0.0344 mM for phenyl 2-[[5-(5-tert-butyl-2-oxo-1,3,4-thiadiazol-3(2H)-yl)-6-chloro-1,3-benzothiazol-2-yl]sulfanyl]-2-methylpropanoate (pH and temperature not specified in the publication) [Zuo 2012]; 0.0435 mM for phenyl 2-[[6-bromo-5-(5-tert-butyl-2-oxo-1,3,4-thiadiazol-3(2H)-yl)-1,3-benzothiazol-2-yl]sulfanyl]-2-methylpropanoate (pH and temperature not specified in the publication) [Zuo 2012]
Ki in Homo sapiens: 0.173 mM for phenyl 2-[[6-bromo-5-(5-tert-butyl-2-oxo-1,3,4-thiadiazol-3(2H)-yl)-1,3-benzothiazol-2-yl]sulfanyl]propanoate (pH and temperature not specified in the publication) [Zuo 2012]; 2.45 mM for phenyl 4-[[6-bromo-5-(5-tert-butyl-2-oxo-1,3,4-thiadiazol-3(2H)-yl)-1,3-benzothiazol-2-yl]sulfanyl]butanoate (pH and temperature not specified in the publication) [Zuo 2012]; 0.00008 mM for S-(5-(1,3-dioxo-4,5,6,7-tetrahydro-1H-isoindol-2(3H)-yl)-6-fluorobenzothiazol-2-yl) O-methyl carbonothioate (pH 7.5, 22°C, recombinant enzyme) [Jiang 2011]; 0.00011 mM for phenyl 3-[[5-(1,3-dioxo-1,3,4,5,6,7-hexahydro-2H-isoindol-2-yl)-6-fluoro-1,3-benzothiazol-2-yl]sulfanyl]propanoate (pH 7.5, 22°C, recombinant enzyme) [Jiang 2011]; 0.00018 mM for tert-butyl [[5-(1,3-dioxo-1,3,4,5,6,7-hexahydro-2H-isoindol-2-yl)-6-fluoro-1,3-benzothiazol-2-yl]sulfanyl]acetate (pH 7.5, 22°C, recombinant enzyme) [Jiang 2011]; 0.00021 mM for propan-2-yl [[5-(1,3-dioxo-1,3,4,5,6,7-hexahydro-2H-isoindol-2-yl)-6-fluoro-1,3-benzothiazol-2-yl]sulfanyl]acetate (pH 7.5, 22°C, recombinant enzyme) [Jiang 2011]; 0.00025 mM for phenyl [[5-(1,3-dioxo-1,3,4,5,6,7-hexahydro-2H-isoindol-2-yl)-6-fluoro-1,3-benzothiazol-2-yl]sulfanyl]acetate (pH 7.5, 22°C, recombinant enzyme) [Jiang 2011]; 0.00028 mM for propyl [[5-(1,3-dioxo-1,3,4,5,6,7-hexahydro-2H-isoindol-2-yl)-6-fluoro-1,3-benzothiazol-2-yl]sulfanyl]acetate (pH 7.5, 22°C, recombinant enzyme) [Jiang 2011]; 0.00029 mM for phenyl 2-[[5-(1,3-dioxo-1,3,4,5,6,7-hexahydro-2H-isoindol-2-yl)-6-fluoro-1,3-benzothiazol-2-yl]sulfanyl]propanoate (pH 7.5, 22°C, recombinant enzyme) [Jiang 2011]; 0.00032 mM for phenyl 3-[[6-chloro-5-(1,3-dioxo-1,3,4,5,6,7-hexahydro-2H-isoindol-2-yl)-1,3-benzothiazol-2-yl]sulfanyl]propanoate (pH 7.5, 22°C, recombinant enzyme) [Jiang 2011]; 0.00047 mM for S-[6-chloro-5-(1,3-dioxo-1,3,4,5,6,7-hexahydro-2H-isoindol-2-yl)-1,3-benzothiazol-2-yl] O-phenyl carbonothioate (pH 7.5, 22°C, recombinant enzyme) [Jiang 2011]; 0.00051 mM for S-[5-(1,3-dioxo-1,3-dihydro-2H-isoindol-2-yl)-6-fluoro-1,3-benzothiazol-2-yl] O-phenyl carbonothioate (pH 7.5, 22°C, recombinant enzyme) [Jiang 2011]; 0.00052 mM for S-[6-chloro-5-(1,3-dioxo-1,3,4,5,6,7-hexahydro-2H-isoindol-2-yl)-1,3-benzothiazol-2-yl] O-methyl carbonothioate (pH 7.5, 22°C, recombinant enzyme) [Jiang 2011]; 0.00075 mM for phenyl 4-[[6-chloro-5-(1,3-dioxo-1,3,4,5,6,7-hexahydro-2H-isoindol-2-yl)-1,3-benzothiazol-2-yl]sulfanyl]butanoate (pH 7.5, 22°C, recombinant enzyme) [Jiang 2011]
Ki in Homo sapiens: 0.0008 mM for phenyl 2-[[6-chloro-5-(1,3-dioxo-1,3,4,5,6,7-hexahydro-2H-isoindol-2-yl)-1,3-benzothiazol-2-yl]sulfanyl]propanoate (pH 7.5, 22°C, recombinant enzyme) [Jiang 2011]; 0.00122 mM for methyl 2-((5-(1,3-dioxo-4,5,6,7-tetrahydro-1H-isoindol-2(3H)-yl)-6-fluorobenzothiazol-2-yl)thio)acetate (pH 7.5, 22°C, recombinant enzyme) [Jiang 2011]; 0.00124 mM for propyl [[5-(1,3-dioxo-1,3-dihydro-2H-isoindol-2-yl)-6-fluoro-1,3-benzothiazol-2-yl]sulfanyl]acetate (pH 7.5, 22°C, recombinant enzyme) [Jiang 2011]; 0.0015 mM for propan-2-yl [[5-(1,3-dioxo-1,3-dihydro-2H-isoindol-2-yl)-6-fluoro-1,3-benzothiazol-2-yl]sulfanyl]acetate (pH 7.5, 22°C, recombinant enzyme) [Jiang 2011]; 0.00166 mM for phenyl [[6-chloro-5-(1,3-dioxo-1,3,4,5,6,7-hexahydro-2H-isoindol-2-yl)-1,3-benzothiazol-2-yl]sulfanyl]acetate (pH 7.5, 22°C, recombinant enzyme) [Jiang 2011]; 0.00166 mM for phenyl 2-[[6-chloro-5-(1,3-dioxo-1,3,4,5,6,7-hexahydro-2H-isoindol-2-yl)-1,3-benzothiazol-2-yl]sulfanyl]-2-methylpropanoate (pH 7.5, 22°C, recombinant enzyme) [Jiang 2011]; 0.00225 mM for methyl [[5-(1,3-dioxo-1,3-dihydro-2H-isoindol-2-yl)-6-fluoro-1,3-benzothiazol-2-yl]sulfanyl]acetate (pH 7.5, 22°C, recombinant enzyme) [Jiang 2011]; 0.00376 mM for phenyl 3-[[6-chloro-5-(1,3-dioxo-1,3-dihydro-2H-isoindol-2-yl)-1,3-benzothiazol-2-yl]sulfanyl]propanoate (pH 7.5, 22°C, recombinant enzyme) [Jiang 2011]; 0.00392 mM for methyl [[6-chloro-5-(1,3-dioxo-1,3,4,5,6,7-hexahydro-2H-isoindol-2-yl)-1,3-benzothiazol-2-yl]sulfanyl]acetate (pH 7.5, 22°C, recombinant enzyme) [Jiang 2011]; 0.00552 mM for phenyl 3-[[5-(1,3-dioxo-1,3-dihydro-2H-isoindol-2-yl)-6-fluoro-1,3-benzothiazol-2-yl]sulfanyl]propanoate (pH 7.5, 22°C, recombinant enzyme) [Jiang 2011]; 0.0859 mM for phenyl 2-[[6-chloro-5-(1,3-dioxo-1,3-dihydro-2H-isoindol-2-yl)-1,3-benzothiazol-2-yl]sulfanyl]propanoate (pH 7.5, 22°C, recombinant enzyme) [Jiang 2011]; 0.132 mM for phenyl 2-[[5-(1,3-dioxo-1,3-dihydro-2H-isoindol-2-yl)-6-fluoro-1,3-benzothiazol-2-yl]sulfanyl]propanoate (pH 7.5, 22°C, recombinant enzyme) [Jiang 2011]
IC50 in Homo sapiens: IC50 values are determined by measuring hPPO activity over a range of inhibitor concentrations at a single substrate concentration. IC50 values are calculated by fitting data to a single binding site model, overview [Hao 2014]; 0.00011 mM for formesafen (at pH 7.2 and 37°C) [Jakubek 2021]; 0.00013 mM for oxyfluorfen (at pH 7.2 and 37°C) [Jakubek 2021]; 0.00015 mM for butafenacil (at pH 7.2 and 37°C) [Jakubek 2021]; 0.00025 mM for saflufenacil (at pH 7.2 and 37°C) [Jakubek 2021]; 0.00033 mM for lactofen (at pH 7.2 and 37°C) [Jakubek 2021]; 0.00042 mM for chlornitrofen (at pH 7.2 and 37°C) [Jakubek 2021]; 0.00085 mM for oxadiargyl (at pH 7.2 and 37°C) [Jakubek 2021]; 0.00112 mM for acifluorfen (at pH 7.2 and 37°C) [Jakubek 2021]; 0.00192 mM for oxadiazon (at pH 7.2 and 37°C) [Jakubek 2021]; 0.00386 mM for methyl 3-[2-chloro-5-(3,5-dimethyl-2,6-dioxo-4-sulfanylidene-1,3,5-triazinan-1-yl)-4-fluorophenyl]-5-methyl-4,5-dihydro-1H-pyrazole-5-carboxylate (at pH 7.2 and 37°C) [Jakubek 2021]; 0.1 mM for Atrazine (IC50 above 0.1 mM, at pH 7.2 and 37°C) [Jakubek 2021]; 0.1 mM for ethyl (2,4-dichloro-5-[(E)-[(2-hydroxynaphthalen-1-yl)methylidene]amino]phenoxy)acetate (IC50 above 0.1 mM, at pH 7.2 and 37°C) [Jakubek 2021]; 0.1 mM for ethyl (2,4-dichloro-5-[[(Z)-[4-oxo-2-[(propan-2-yl)oxy]-2H-1-benzopyran-3(4H)-ylidene]methyl]amino]phenoxy)acetate (IC50 above 0.1 mM, at pH 7.2 and 37°C) [Jakubek 2021]; 0.1 mM for ethyl (2,4-dichloro-5-[[(Z)-[6-fluoro-4-oxo-2-[(propan-2-yl)oxy]-2H-1-benzopyran-3(4H)-ylidene]methyl]amino]phenoxy)acetate (IC50 above 0.1 mM, at pH 7.2 and 37°C) [Jakubek 2021]; 0.1 mM for ethyl (2,4-dichloro-5-[[(Z)-[6-nitro-4-oxo-2-[(propan-2-yl)oxy]-2H-1-benzopyran-3(4H)-ylidene]methyl]amino]phenoxy)acetate (IC50 above 0.1 mM, at pH 7.2 and 37°C) [Jakubek 2021]; 0.1 mM for ethyl [2,4-dichloro-5-[(E)-(2,5-dihydroxybenzylidene)amino]phenoxy]acetate (IC50 above 0.1 mM, at pH 7.2 and 37°C) [Jakubek 2021]; 0.1 mM for ethyl [2,4-dichloro-5-[(E)-(2-hydroxy-3-methoxybenzylidene)amino]phenoxy]acetate (IC50 above 0.1 mM, at pH 7.2 and 37°C) [Jakubek 2021]; 0.1 mM for ethyl [2,4-dichloro-5-[(E)-(2-hydroxy-4-methylbenzylidene)amino]phenoxy]acetate (IC50 above 0.1 mM, at pH 7.2 and 37°C) [Jakubek 2021]; 0.1 mM for ethyl [2,4-dichloro-5-[(E)-(5-chloro-2-hydroxybenzylidene)amino]phenoxy]acetate (IC50 above 0.1 mM, at pH 7.2 and 37°C) [Jakubek 2021]; 0.1 mM for chlortoluron (IC50 above 0.1 mM, at pH 7.2 and 37°C) [Jakubek 2021]
KM in Homo sapiens: 0.00016 mM for protoporphyrinogen-IX (pH 7.2) [Camadro 1985]; 0.00033 mM for protoporphyrinogen-IX (pH 8.0) [Camadro 1985]; 0.0005 mM for Mesoporphyrinogen-IX (biphasic curve, second Km: 0.004) [Camadro 1985]; 0.00055 mM for protoporphyrinogen-IX (pH 8.5) [Camadro 1985]; 0.0017 mM for protoporphyrinogen-IX (wild type and R59W mutant enzyme) [Meissner 1996]; 0.0017 mM for protoporphyrinogen-IX [Dailey 1996a, Dailey 1997]; 0.00083 mM for protoporphyrinogen-IX (recombinant mutant R59K, pH 8.2) [Maneli 2003]; 0.00085 mM for protoporphyrinogen-IX (recombinant wild-type enzyme and mutant G14A, pH 8.2) [Maneli 2003]; 0.001 mM for protoporphyrinogen-IX (recombinant mutant R168C, pH 8.2) [Maneli 2003]; 0.00107 mM for protoporphyrinogen-IX (recombinant mutant Y348, pH 7.8) [Maneli 2003]; 0.00126 mM for protoporphyrinogen-IX (recombinant mutant R59W, pH 8.2) [Maneli 2003]; 0.0017 mM for protoporphyrinogen-IX (recombinant mutant R59S, pH 8.2) [Maneli 2003]; 0.00209 mM for protoporphyrinogen-IX (recombinant mutant R59I, pH 8.2) [Maneli 2003]; 0.0038 mM for protoporphyrinogen-IX [Shepherd 2005]; Michaelis-Menten kinetics [Hao 2013a, Hao 2013b]; 0.0021 mM for protoporphyrinogen IX (pH 7.4, temperature not specified in the publication, wild-type enzyme) [Hao 2013a]; 0.0022 mM for protoporphyrinogen IX (pH 7.4, temperature not specified in the publication, mutant G169A) [Hao 2013a]; 0.003 mM for protoporphyrinogen IX (pH 7.4, temperature not specified in the publication, mutant V170T) [Hao 2013a]; 0.00302 mM for protoporphyrinogen IX (pH 7.4, temperature not specified in the publication, mutant F331T) [Hao 2013a]; 0.0051 mM for protoporphyrinogen IX (pH 7.4, temperature not specified in the publication, mutant L166N) [Hao 2013a]; 0.0056 mM for protoporphyrinogen IX (pH 7.4, temperature not specified in the publication, mutant M368K) [Hao 2013a]; 0.0066 mM for protoporphyrinogen IX (pH 7.4, temperature not specified in the publication, mutant F331A) [Hao 2013a]; 0.0071 mM for protoporphyrinogen IX (pH 7.4, temperature not specified in the publication, mutant L334V) [Hao 2013a]; 0.0113 mM for protoporphyrinogen IX (pH 7.4, temperature not specified in the publication, mutant R168S) [Hao 2013a]; 0.014 mM for protoporphyrinogen IX (pH 7.4, temperature not specified in the publication, mutant M368Q) [Hao 2013a]; 0.0196 mM for protoporphyrinogen IX (pH 7.4, temperature not specified in the publication, mutant R97G) [Hao 2013a]; 0.00208 mM for protoporphyrinogen IX (pH 7.4, temperature not specified in the publication, wild-type enzyme) [Hao 2013b]
KM in Homo sapiens: 0.00217 mM for protoporphyrinogen IX (pH 7.4, temperature not specified in the publication, mutant G169A) [Hao 2013b]; 0.00298 mM for protoporphyrinogen IX (pH 7.4, temperature not specified in the publication, mutant V170T) [Hao 2013b]; 0.00303 mM for protoporphyrinogen IX (pH 7.4, temperature not specified in the publication, mutant F331T) [Hao 2013b]; 0.00514 mM for protoporphyrinogen IX (pH 7.4, temperature not specified in the publication, mutant L166N) [Hao 2013b]; 0.00564 mM for protoporphyrinogen IX (pH 7.4, temperature not specified in the publication, mutant M368K) [Hao 2013b]; 0.00661 mM for protoporphyrinogen IX (pH 7.4, temperature not specified in the publication, mutant F331A) [Hao 2013b]; 0.00709 mM for protoporphyrinogen IX (pH 7.4, temperature not specified in the publication, mutant L334V) [Hao 2013b]; 0.01134 mM for protoporphyrinogen IX (pH 7.4, temperature not specified in the publication, mutant R168S) [Hao 2013b]; 0.0139 mM for protoporphyrinogen IX (pH 7.4, temperature not specified in the publication, mutant M368Q) [Hao 2013b]; 0.01965 mM for protoporphyrinogen IX (pH 7.4, temperature not specified in the publication, mutant R97G) [Hao 2013b]; 0.001162 mM for protoporphyrinogen IX (mutant enzyme R59A, at pH 7.4 and 25°C) [Wang 2021a]; 0.001253 mM for protoporphyrinogen IX (mutant enzyme D349E, at pH 7.4 and 25°C) [Wang 2021a]; 0.001405 mM for protoporphyrinogen IX (wild type enzyme, at pH 7.4 and 25°C) [Wang 2021a]; 0.001768 mM for protoporphyrinogen IX (mutant enzyme T366A, at pH 7.4 and 25°C) [Wang 2021a]; 0.001865 mM for protoporphyrinogen IX (mutant enzyme R59K, at pH 7.4 and 25°C) [Wang 2021a]; 0.00208 mM for protoporphyrinogen IX (mutant enzyme D349A, at pH 7.4 and 25°C) [Wang 2021a]; 0.00298 mM for protoporphyrinogen IX (mutant enzyme R59E, at pH 7.4 and 25°C) [Wang 2021a]; 0.00358 mM for protoporphyrinogen IX (mutant enzyme D349R, at pH 7.4 and 25°C) [Wang 2021a]

References:
[Camadro 1985] Camadro, J.M.; Abraham, N.G.; Levere, R.D. Kinetic properties of the membrane-bound human liver mitochondrial protoporphyrinogen oxidase (1985), Arch. Biochem. Biophys., 242, 206-212.
[Meissner 1996] Meissner, P.N.; Dailey, T.A.; Hift, R.J.; Ziman, M.; Corrigall, A.V.; Roberts, A.G.; Meissner, D.M.; Kirsch, R.E.; Dailey, H.A. A R59W mutation in human protoporphyrinogen oxidase results in decreased enzyme activity and is prevalent in South Africans with variegate porphyria (1996), Nature Genet., 13, 95-97.
[Dailey 1996a] Dailey, T.A.; Dailey, H.A. Human protoporphyrinogen oxidase: Expression, purification, and characterization of the cloned enzyme (1996), Protein Sci., 5, 98-105.
[Dailey 1997] Dailey, H.A.; Dailey, T.A. Characteristics of human protoporphyrinogen oxidase in controls and variegate porphyrias (1997), Cell. Mol. Biol., 43, 67-73.
[Maneli 2003] Maneli, M.H.; Corrigall, A.V.; Klump, H.H.; Davids, L.M.; Kirsch, R.E.; Meissner, P.N. Kinetic and physical characterisation of recombinant wild-type and mutant human protoporphyrinogen oxidases (2003), Biochim. Biophys. Acta, 1650, 10-21.
[Shepherd 2005] Shepherd, M.; Dailey, H.A. A continuous fluorimetric assay for protoporphyrinogen oxidase by monitoring porphyrin accumulation (2005), Anal. Biochem., 344, 115-121.
[Zhang 2009] Zhang, L.; Hao, G.F.; Tan, Y.; Xi, Z.; Huang, M.Z.; Yang, G.F. Bioactive conformation analysis of cyclic imides as protoporphyrinogen oxidase inhibitor by combining DFT calculations, QSAR and molecular dynamic simulations (2009), Bioorg. Med. Chem., 17, 4935-4942.
[Zhang 2010] Zhang, L.; Tan, Y.; Wang, N.X.; Wu, Q.Y.; Xi, Z.; Yang, G.F. Design, syntheses and 3D-QSAR studies of novel N-phenyl pyrrolidin-2-ones and N-phenyl-1H-pyrrol-2-ones as protoporphyrinogen oxidase inhibitors (2010), Bioorg. Med. Chem., 18, 7948-7956.
[Jiang 2010] Jiang, L.L.; Tan, Y.; Zhu, X.L.; Wang, Z.F.; Zuo, Y.; Chen, Q.; Xi, Z.; Yang, G.F. Design, synthesis, and 3D-QSAR analysis of novel 1,3,4-oxadiazol-2(3H)-ones as protoporphyrinogen oxidase inhibitors (2010), J. Agric. Food Chem., 58, 2643-2651.
[Zuo 2012] Zuo, Y.; Yang, S.G.; Jiang, L.L.; Hao, G.F.; Wang, Z.F.; Wu, Q.Y.; Xi, Z.; Yang, G.F. Quantitative structure-activity relationships of 1,3,4-thiadiazol-2(3H)-ones and 1,3,4-oxadiazol-2(3H)-ones as human protoporphyrinogen oxidase inhibitors (2012), Bioorg. Med. Chem., 20, 296-304.
[Jiang 2011] Jiang, L.L.; Zuo, Y.; Wang, Z.F.; Tan, Y.; Wu, Q.Y.; Xi, Z.; Yang, G.F. Design and syntheses of novel N-(benzothiazol-5-yl)-4,5,6,7-tetrahydro-1H-isoindole-1,3(2H)-dione and N-(benzothiazol-5-yl)isoindoline-1,3-dione as potent protoporphyrinogen oxidase inhibitors (2011), J. Agric. Food Chem., 59, 6172-6179.
[Hao 2013a] Hao, G.F.; Tan, Y.; Yang, S.G.; Wang, Z.F.; Zhan, C.G.; Xi, Z.; Yang, G.F. Computational and experimental insights into the mechanism of substrate recognition and feedback inhibition of protoporphyrinogen oxidase (2013), PLoS ONE, 8, e69198.
[Hao 2014] Hao, G.F.; Tan, Y.; Xu, W.F.; Cao, R.J.; Xi, Z.; Yang, G.F. Understanding resistance mechanism of protoporphyrinogen oxidase-inhibiting herbicides insights from computational mutation scanning and site-directed mutagenesis (2014), J. Agric. Food Chem., 62, 7209-7215 .
[Hao 2013b] Hao, G.F.; Tan, Y.; Yang, S.G.; Wang, Z.F.; Zhan, C.G.; Xi, Z.; Yang, G.F. Computational and experimental insights into the mechanism of substrate recognition and feedback inhibition of protoporphyrinogen oxidase (2013), PLoS ONE, 8, e69198 .
[Wang 2021a] Wang, B.; Zhang, Z.; Zhu, H.; Niu, C.; Wen, X.; Xi, Z. The hydrogen bonding network involved Arg59 in human protoporphyrinogen IX oxidase is essential for enzyme activity (2021), Biochem. Biophys. Res. Commun., 557, 20-25 .
[Jakubek 2021] Jakubek, M.; Masarik, M.; Briza, T.; Kaplanek, R.; Vesela, K.; Abramenko, N.; Martasek, P. PPO-inhibiting herbicides and structurally relevant Schiff bases Evaluation of inhibitory activities against human protoporphyrinogen oxidase (2021), Processes, 9, 1-16 .